Pathway: lipopolysaccharide biosynthesis
Organism: Helicobacter pylori (strain ATCC 700392 / 26695) (Campylobacter pylori)

Class: Bacterial outer membrane biogenesis

Member: 2-dehydro-3-deoxyphosphooctonate aldolase, gene kdsA (HP_0003), UniProt P56060, EC 2.5.1.55
  D-arabinose 5-phosphate + phosphoenolpyruvate + H2O = 3-deoxy-alpha-D-manno-2-octulosonate-8-phosphate + phosphate [RHEA:14053]
  Location: Cytoplasm
Member: 3-deoxy-manno-octulosonate cytidylyltransferase, gene kdsB (HP_0230), UniProt O25016, EC 2.7.7.38
  3-deoxy-alpha-D-manno-oct-2-ulosonate + CTP = CMP-3-deoxy-beta-D-manno-octulosonate + diphosphate [RHEA:23448]
  Location: Cytoplasm
  Evidence for the pathway: by sequence model
